Reaction: all-trans-lycopene + an electron-transfer quinol = all-trans-neurosporene + an electron-transfer quinone
Mass and charge balanced.
Compounds:
- all-trans-lycopene (MNXM1364638; chebi:15948), C40H56, charge 0, SMILES CC(C)=CCC/C(C)=C/C=C/C(C)=C/C=C/C(C)=C/C=C/C=C(C)/C=C/C=C(C)/C=C/C=C(\C)CCC=C(C)C
- an electron-transfer quinol (MNXM162252; metacycM:ETR-Quinols), C6H2O2*4, charge 0, SMILES [*]C1=C([*])C(O)=C([*])C([*])=C1O
- all-trans-neurosporene (MNXM1370532; chebi:16833), C40H58, charge 0, SMILES CC(C)=CCC/C(C)=C/C=C/C(C)=C/C=C/C(C)=C/C=C/C=C(C)/C=C/C=C(\C)CC/C=C(\C)CCC=C(C)C
- an electron-transfer quinone (MNXM2824; metacycM:ETR-Quinones), C6O2*4, charge 0, SMILES [*]C1=C([*])C(=O)C([*])=C([*])C1=O

The same reaction in each source database:
- MetaCyc: all-trans neurosporene + an electron-transfer quinone => all-trans-lycopene + an electron-transfer quinol
- ModelSEED: Neurosporene + ETR-Quinones = Lycopene + ETR-Quinols

Names: 9,9'-di-cis-zeta-carotene desaturase
EC numbers: 1.3.5.6 (9,9'-di-cis-zeta-carotene desaturase)
Source identifiers: MetaCyc RXN-19141, ModelSEED rxn47303
MetaNetX MNXR187377
